Organism: Homo sapiens
Source: CollecTRI2
Regulator class: candidate transcription cofactor
Content: signed links from curated resources and from text mining of abstracts (ExTRI2); counts in brackets are statements of an increase or a decrease

Activated targets (28):
- CCL5 (C-C motif chemokine ligand 5): ExTRI2; PMID 11971026
- CD160 (CD160 molecule): ExTRI2 (2 up, 0 down); PMID 33931471
- CD4 (CD4 molecule): ExTRI2 (2 up, 1 down); PMID 15383572, 10447738, 9176493
- CD80 (CD80 molecule): ExTRI2 (2 up, 0 down); PMID 10447738
- CDKN1B (cyclin dependent kinase inhibitor 1B): ExTRI2 (2 up, 1 down); PMID 22080865, 14734747
- CMA1 (chymase 1): ExTRI2; PMID 11937573
- CSF2 (colony stimulating factor 2): ExTRI2; PMID 9498748
- CXCL10 (C-X-C motif chemokine ligand 10): GOA; PMID 30089723
- CXCL8 (C-X-C motif chemokine ligand 8): ExTRI2; PMID 30935029
- DCTN6 (dynactin subunit 6): ExTRI2; PMID 14734747
- FOS (Fos proto-oncogene, AP-1 transcription factor subunit): ExTRI2 (4 up, 0 down); PMID 20849916
- FOXP3 (forkhead box P3): ExTRI2; PMID 25896927, 17982032
- IDO1 (indoleamine 2,3-dioxygenase 1): ExTRI2; PMID 21654189
- IGF1R (insulin like growth factor 1 receptor): ExTRI2 (3 up, 0 down); PMID 27499580
- IL15 (interleukin 15): ExTRI2; PMID 11171821
- IL1A (interleukin 1 alpha): ExTRI2; PMID 30634164
- IL1B (interleukin 1 beta): ExTRI2 (2 up, 1 down); PMID 16178875, 11240037, 10201961, 11171821
- IL2RA (interleukin 2 receptor subunit alpha): ExTRI2 (9 up, 1 down); PMID 9498748, 10447738, 18432814, 11727516, 16881862, 7844466, 8955168, 10504456 and 1 more
- IL2RB (interleukin 2 receptor subunit beta): ExTRI2; PMID 3108375
- IL4 (interleukin 4): ExTRI2 (2 up, 0 down); PMID 11971026, 12235216
- IL6 (interleukin 6): ExTRI2 (3 up, 0 down); PMID 30634164, 11240037, 11171821
- LCK (LCK proto-oncogene, Src family tyrosine kinase): ExTRI2 (2 up, 0 down); PMID 30168369, 7615501
- MDM2 (MDM2 proto-oncogene): ExTRI2; PMID 19308274
- MMP9 (matrix metallopeptidase 9): ExTRI2 (5 up, 0 down); PMID 26544695, 30935029
- NFATC1 (nuclear factor of activated T cells 1): ExTRI2; PMID 32326301
- PLG (plasminogen): ExTRI2; PMID 15383572
- SAA1 (serum amyloid A1): ExTRI2; PMID 23391827
- STAT6 (signal transducer and activator of transcription 6): ExTRI2; PMID 17624801

Repressed targets (11):
- IGHE (immunoglobulin heavy constant epsilon): ExTRI2 (1 up, 1 down); PMID 17228167
- CXCR3 (C-X-C motif chemokine receptor 3): ExTRI2 (1 up, 1 down); PMID 20079227, 16455991
- CDKN1A (cyclin dependent kinase inhibitor 1A): ExTRI2; PMID 32735617
- CD86 (CD86 molecule): ExTRI2 (1 up, 1 down); PMID 10447738
- IL10 (interleukin 10): ExTRI2; PMID 30634164
- TXN (thioredoxin): ExTRI2; PMID 16177102
- CCR5 (C-C motif chemokine receptor 5): ExTRI2; PMID 10477578
- SKP2 (S-phase kinase associated protein 2): ExTRI2 (0 up, 5 down); PMID 18097041, 14734747, 22080865, 16289056
- IFNG (interferon gamma): ExTRI2 (1 up, 1 down); PMID 17228167, 10201961
- IL2 (interleukin 2): ExTRI2 (0 up, 2 down); PMID 10233698
- TNF (tumor necrosis factor): ExTRI2 (1 up, 1 down); PMID 16178875, 11240037, 10201961

Targets with no sign in the literature, given a positive sign by the database's default rules (4):
- HGF (hepatocyte growth factor): ExTRI2; PMID 31547124
- BCL2 (BCL2 apoptosis regulator): ExTRI2; PMID 24200060
- CCL4L2 (C-C motif chemokine ligand 4 like 2): ExTRI2; PMID 30168369
- BAX (BCL2 associated X, apoptosis regulator): ExTRI2; PMID 24200060

Regulator: IL16 (interleukin 16)
